Reaction: dTDP + 2 H(+) + Mycinamicin VIII = dTDP-alpha-D-desosamine + Protomycinolide IV
Mass and charge balanced.
Compounds:
- dTDP (MNXM152; chebi:58369), C10H13N2O11P2, charge -3, SMILES CC1=CN([C@H]2C[C@H](O)[C@@H](COP(=O)([O-])OP(=O)([O-])[O-])O2)C(=O)NC1=O
- H(+) (MNXM1; mnx:PROTON), H, charge 1, SMILES [H+]
- Mycinamicin VIII (MNXM62693; chebi:80020), C29H47NO6, charge 0, SMILES CC[C@H]1OC(=O)/C=C/[C@H](C)[C@@H](O[C@@H]2O[C@H](C)C[C@H](N(C)C)[C@H]2O)[C@@H](C)C[C@@H](C)C(=O)/C=C/C=C/[C@@H]1C
- dTDP-alpha-D-desosamine (MNXM1556; chebi:63260), C18H30N3O13P2, charge -1, SMILES CC1=CN([C@H]2C[C@H](O)[C@@H](COP(=O)([O-])OP(=O)([O-])O[C@H]3O[C@H](C)C[C@H]([NH+](C)C)[C@H]3O)O2)C(=O)NC1=O
- Protomycinolide IV (MNXM740269; chebi:80021), C21H32O4, charge 0, SMILES CC[C@H]1OC(=O)/C=C/[C@H](C)[C@@H](O)[C@@H](C)C[C@@H](C)C(=O)/C=C/C=C/[C@@H]1C

The same reaction in each source database:
- KEGG: dTDP-D-desosamine + Protomycinolide IV <=> Mycinamicin VIII + dTDP
- MetaCyc: dTDP-D-desosamine + protomycinolide IV => mycinamicin VIII + dTDP + H+
- ModelSEED: dTDP-alpha-D-desosamine + Protomycinolide IV = dTDP + Mycinamicin VIII

Names: dTDP-3-dimethylamino-3,4,6-trideoxy-alpha-D-glucopyranose:protomycinolide-IV 5-O-(3-dimethylamino-3,4,6-trideoxy-beta-D-glucosyl)transferase; dTDP-D-desosamine:protomycinolide-IV 5-O-beta-D-desosaminyltransferase
EC numbers: 2.4.1; 2.4.1.-
Source identifiers: KEGG R10876, MetaCyc RXN-15054, ModelSEED rxn43802
MetaNetX MNXR114188
